Target: BCL7A
Organism: Homo sapiens
Identifier: Q4VC05
Protein name: B-cell CLL/lymphoma 7 protein family member A

Regulation collected from pathway and interaction resources:
1. ATM (Serine-protein kinase ATM) acts on BCL7A [SPIKE; PMID 17525332]
2. hsa-let-7b-5p targets the mRNA of BCL7A [miRecords; PMID 18026111]
3. Binding partners, no direction known: RELB [CancerCellMap, HPRD, NetPath, SPIKE, Wang; PMID 14743216]

Intercellular roles and location: intracellular
NetPath pathways: Tumor necrosis factor (TNF) alpha